Key Metabolic Regulator of Bone and Cartilage Health
A Key Metabolic Regulator of Bone and Cartilage Health. Elizabeth Pérez-Hernández, et al. Endocrinol Metab (Seoul). 2022 Aug;37(4):559-574. PMC9449101, F1

Biosynthetic pathways of taurine in humans. Orange and blue arrows indicate synthesis pathways (I) and (II) from cysteine, respectively. Synthesis pathway (III) is indicated in green arrows [] (created with BioRender.com). CBS, cystathionine β-synthase; CDO, cysteine dioxygenase; CSAD, cysteine sulfinate decarboxylase; HDH, hypotaurine dehydrogenase; CAD, candysteic acid decarboxylase; ADO, 2-aminoethanethiol dioxygenase.

Text mining of the figure suggests these Homo sapiens genes: ADO, CBS, CSAD, CAD
Text mining of the figure suggests these Mus musculus genes: oh, hs, Ado, Cbs, Csad, Cad
